MNXR146004: reaction in the MetaNetX namespace

Reaction: S-adenosyl-L-homocysteine + NADP(+) + Phthiocerol A = S-adenosyl-L-methionine + NADPH + Phthiodolone
Not balanced or not checked.
Compounds:
- S-adenosyl-L-homocysteine (MNXM1102167; chebi:57856), C14H20N6O5S, charge 0, SMILES NC1=NC=NC2=C1N=CN2[C@@H]1O[C@H](CSCC[C@H]([NH3+])C(=O)[O-])[C@@H](O)[C@H]1O
- NADP(+) (MNXM5; chebi:58349), C21H25N7O17P3, charge -3, SMILES NC(=O)C1=CC=C[N+]([C@@H]2O[C@H](COP(=O)([O-])OP(=O)([O-])OC[C@H]3O[C@@H](N4C=NC5=C4N=CN=C5N)[C@H](OP(=O)([O-])[O-])[C@@H]3O)[C@@H](O)[C@H]2O)=C1
- Phthiocerol A (MNXM740022; biggM:phthiocerol)
- S-adenosyl-L-methionine (MNXM1363767; chebi:59789), C15H23N6O5S, charge 1, SMILES C[S+](CC[C@H]([NH3+])C(=O)[O-])C[C@H]1O[C@@H](N2C=NC3=C2N=CN=C3N)[C@H](O)[C@@H]1O
- NADPH (MNXM738702; chebi:57783), C21H26N7O17P3, charge -4, SMILES NC(=O)C1=CN([C@@H]2O[C@H](COP(=O)([O-])OP(=O)([O-])OC[C@H]3O[C@@H](N4C=NC5=C4N=CN=C5N)[C@H](OP(=O)([O-])[O-])[C@@H]3O)[C@@H](O)[C@H]2O)C=CC1
- Phthiodolone (MNXM7676; biggM:phthdl)

The same reaction in each source database:
- BiGG PHTHS: S-Adenosyl-L-homocysteine + Nicotinamide adenine dinucleotide phosphate + Phthiocerol A = S-Adenosyl-L-methionine + Nicotinamide adenine dinucleotide phosphate - reduced + Phthiodolone
